Automatic matches of the figure's words to Homo sapiens gene names (unchecked): CTNNB1, IGF1R, BAD, TSC2, TSC1, EGFR, PTEN, ABCG2, PAM

Caption: EGFR, IGF1-R, and PI3K-Akt-mTOR (PAM) pathway. Potential mechanisms of chemotherapy resistance (ctr) in TNBC. PI3K activation produces PIP3 from PIP2 substrate; Akt activation inhibits TSC, which acts as a GTPase activating protein for RHEB; mTORC1 induces hypoxia and angiogenesis via modulation of HIF-1; mTORC2 promotes apoptosis evasion/inhibition through NFkB, FKHR, and BAD; PTEN and TSC are significant tumor suppressors. IGF1: insulin growth factor 1; IGF1-R: insulin growth factor 1 receptor; CSC: cancer stem cell; NACT: neoadjuvant chemotherapy; EGFR: epidermal growth factor receptor; RTKs: receptors with protein tyrosine kinase activity; PIP2: phosphatidylinositol-4,5 biphosphate; PIP3: phosphatidylinositol-3,4,5 triphosphate; PH: protein with pleckstrin homology; Akt: protein kinase B; GTPase: guanosine triphosphatase; HIF-1: hypoxia inducible factor 1; IRS: insulin receptor substrate; mTORC1/2: mammalian target of rapamycin complex 1/2; PI3K: phosphatidylinositol 3 kinase; PTEN: phosphatase and tensin homolog deleted on chromosome 10; TSC: tuberous sclerosis; RHEB: RAS homolog enriched in brain (GTP-binding protein); FKHR: forkhead family transcriptor factors; ABC: ATP binding cassette; ABCG2: ATP binding cassette superfamily G member 2; NFkB: nuclear factor kappa-high chain enhancer of activated B cells; BAD: Bcl-2 associated death promoter. ↑ increase; ↓ decrease. Also see text.
Paper: Molecular Mechanisms, Biomarkers and Emerging Therapies for Chemotherapy Resistant TNBC. Paola Ferrari, et al. Int J Mol Sci. 2022 Feb;23(3):1665. PMC8836182, F1
Pathway figure: Molecular Mechanisms, Biomarkers and Emerging Therapies for Chemotherapy Resistant TNBC
